Curated chemical-gene interactions, Comparative Toxicogenomics Database
Organism: Mus musculus

The compound results in increased expression of protein:
- Fgf2, Il1b, Il6, Mt1, Mt2, Ntf3, Tgfb1, Tnf (PMID 12898533)
- Mt3 (PMID 10785446)

Interactions in context:
- IL6 protein promotes the reaction [the compound results in increased expression of FGF2 protein] (PMID 12898533)
- IL6 protein promotes the reaction [the compound results in increased expression of IL1B protein] (PMID 12898533)
- the compound promotes the reaction [IL6 protein results in increased expression of MT1 protein] (PMID 12898533)
- the compound promotes the reaction [IL6 protein results in increased expression of MT2 protein] (PMID 12898533)
- IL6 protein promotes the reaction [the compound results in increased expression of NTF3 protein] (PMID 12898533)
- IL6 protein promotes the reaction [the compound results in increased expression of TGFB1 protein] (PMID 12898533)
- IL6 protein promotes the reaction [the compound results in increased expression of TNF protein] (PMID 12898533)
- MT1 protein results in decreased susceptibility to the compound (PMID 11835189)
- MT2 protein results in decreased susceptibility to the compound (PMID 11835189)

Effects on cell and tissue processes:
- the compound results in increased positive regulation of cell death, in Embryonic Stem Cells, Cells, Cultured (PMID 25786529)
- the compound results in decreased positive regulation of stem cell differentiation, in Embryonic Stem Cells, Cells, Cultured (PMID 25786529)

Compound: 6-Aminonicotinamide (MeSH D015120)
